Relations of Homo sapiens oxalate(2-) in Recon X, through Pathway Commons
These relations were computed from reaction records, so a cited paper may support only one of the underlying steps.

oxalate(2-) is produced from 2,3-diketogulonate [PMID 9296457, 10727845]; glyoxylate [PMID 4705431, 9038835, 9604807, 9783918, 10777549, 12768081]; hydrogen peroxide [PMID 9296457, 10727845].